cytidylyl molybdenum cofactor biosynthesis

Source: MetaCyc pathway diagram

Identifier: PWY-6476

Processes:
1. H+ + MoO2-molybdopterin cofactor + CTP => cytidylyl molybdenum cofactor + diphosphate
   catalysed by: MocA
